chemotaxis protein MotA
KEGG ortholog K02556
Symbol: motA

[Pathways]
* Two-component system (map02020)
* Bacterial chemotaxis (map02030)
* Flagellar assembly (map02040)

[Functional classification]
* KEGG Orthology (KO) > Brite Hierarchies > Protein families: signaling and cellular processes > Transporters
* KEGG Orthology (KO) > Brite Hierarchies > Protein families: signaling and cellular processes > Bacterial motility proteins
* Transporters > Other transporters > Pores ion channels
* Bacterial motility proteins > Flagellar system > Flagellar assembly proteins > Stator

[Genes in model organisms]
* Escherichia coli K-12 MG1655: motA
* Bacillus subtilis subsp. subtilis 168: motA, ytxD
* Pseudomonas aeruginosa PAO1: motC, motA

[Cross-references]
* COG: COG1291
* TC: 1.A.30.1

[References]
* Dean GE et al. Gene sequence and predicted amino acid sequence of the motA protein, a membrane-associated protein required for flagellar rotation in Escherichia coli. J Bacteriol 159:991-9 (1984) PMID:6090403
